Candidate Homo sapiens genes, from OCR of the figure and alias matching: MAGT1, TRPM7, MTOR, CCND1, PCNA, RUNX2, IL1B
Candidate Mus musculus genes, from OCR of the figure and alias matching: Magt1, Trpm7, Mtor, Ccnd1, Pcna, Runx2, alp

Caption: On the hematopoietic cell surface, transient receptor potential cation channel subfamily M member 7 (TRPM7) and magnesium transporter 1(MagT1) facilitate magnesium influx into the cell. In the cytoplasm, the phosphoinositide 3-kinase (PI3K)/protein kinase B (Akt)/mammalian target of rapamycin (mTOR) pathway is magnesium-sensitive, and the activation of this signaling cascade induces cell growth, proliferation, and the inhibition of autophagy. Additionally, increased Mg2+ concentration is able to decrease proinflammatory cytokine production, by inhibiting the nuclear translocation and phosphorylation of nuclear factor kappa B (NF-κB) and rise in basal inhibitor of NF-κB (IĸBα) levels, downregulating tumor necrosis factor alpha (TNF-α) and interleukin (IL)-1β release, and reducing ROS production. Solid black arrows indicate the pathway activated, while dot black arrows indicate the pathways inhibited. Red arrows pointing down indicates reduction, while blue arrows pointing up indicates increase.
Paper: A Review of the Action of Magnesium on Several Processes Involved in the Modulation of Hematopoiesis. Fabiana da Silva Lima, et al. Int J Mol Sci. 2020 Oct;21(19):7084. PMC7582682, F1
Pathway figure: On the hematopoietic cell surface, transient receptor potential cation channel subfamily M member 7 (TRPM7) and magnesium transporter 1(MagT1) facilitate magnesium influx into the cell
